The IR/Akt/mTOR signaling pathway in promoting aging and AD pathogenesis
Functional analyses of major cancer-related signaling pathways in Alzheimer’s disease etiology. Jianping Guo, et al. Biochim Biophys Acta. ;1868(2):341-358. PMC5675793, F3

The role of the IR/Akt/mTOR signaling pathway in promoting aging and AD pathogenesis. Briefly, Akt kinase could phosphorylate or regulate many downstream substrates including GSK3, FOXO, GLUT and mTOR to manipulate metabolic and protein homeostasis as well as autophagy. Where indicated, red arrow indicates positive regulation and black line suggests negative regulation.
